Curated chemical-gene interactions, Comparative Toxicogenomics Database
Organism: Magallana gigas

The compound results in decreased activity of protein:
- ACHE (PMID 15683842)

Compound: Neostigmine (MeSH D009388)
